MNXR178694: TRANS-RXNAVI-26408.ce.brachyexp.CPD-725_CPD-725

Reaction: (13S)-hydroperoxy-(9Z,11E,15Z)-octadecatrienoate [side 1] = (13S)-hydroperoxy-(9Z,11E,15Z)-octadecatrienoate [side 2]
Mass and charge balanced. Transport between compartments.

The same reaction in each source database:
- ModelSEED rxn29354 (TRANS-RXNAVI-26408.ce.brachyexp.CPD-725_CPD-725): 13(S)-HPOT [outside] = 13(S)-HPOT [inside]
